Purine and Pyrimidine Biosynthesis in an organism that the file does not name
Subsystem of Published model iCB925, a genome-scale metabolic model of an organism that the file does not name. It holds 18 reactions and 20 genes.
The model file names no subsystems; reactions are grouped by the subsystem or pathway that their identifiers have in BiGG, VMH, KEGG or MetaCyc, so a group may be only a fragment of its pathway.

1. Adenylosuccinate synthase (ADSS), EC 6.3.4.4
   asp-L + gtp + imp -> dcamp + gdp + 2 h + pi  (cytoplasm)
   Genes: Cbei_2082 or Cbei_5074

2. Phosphoribosylaminoimidazolecarboxamide formyltransferase (AICART), EC 2.1.2.3
   10fthf + aicar -> fprica + thf  (cytoplasm)
   Genes: Cbei_1059 or Cbei_3561

3. IMP cyclohydrolase (IMPC), EC 2.1.2.3, 3.5.4.10
   h2o + imp <-> fprica  (cytoplasm)
   Genes: Cbei_1059

4. Aspartate carbamoyltransferase (ASPCT), EC 2.1.3.2
   asp-L + cbp -> cbasp + h + pi  (cytoplasm)
   Genes: Cbei_1000 or Cbei_1001

5. Dihydroorotase (DHORTS), EC 3.5.2.3
   dhor-S + h2o <-> cbasp + h  (cytoplasm)
   Genes: Cbei_1002

6. CTP synthase (glutamine) (CTPS2), EC 6.3.4.2
   atp + gln-L + h2o + utp -> adp + ctp + glu-L + 2 h + pi  (cytoplasm)
   Genes: Cbei_0398

7. Dihydoorotic acid dehydrogenase (quinone8) (DHORD2)
   dhor-S + q8 -> orot + q8h2  (cytoplasm)
   Genes: Cbei_1005

8. Orotate phosphoribosyltransferase (ORPT), EC 2.4.2.10
   orot5p + ppi <-> orot + prpp  (cytoplasm)
   Genes: Cbei_1006

9. Glutamine phosphoribosyldiphosphate amidotransferase (GLUPRT), EC 2.4.2.14
   gln-L + h2o + prpp -> glu-L + ppi + pram  (cytoplasm)
   Genes: Cbei_1056

10. Dihydroorotic acid (menaquinone-8) (DHORD5)
   dhor-S + mqn8 -> mql8 + orot  (cytoplasm)
   Genes: Cbei_1005

11. Phosphoribosylglycinamide formyltransferase (GARFT), EC 2.1.2.2
   10fthf + gar -> fgam + h + thf  (cytoplasm)
   Genes: Cbei_1058

12. Phosphoribosylformylglycinamidine synthase (PRFGS), EC 6.3.5.3
   atp + fgam + gln-L + h2o -> adp + fpram + glu-L + h + pi  (cytoplasm)
   Genes: Cbei_1053

13. Phosphoribosylaminoimidazole synthase (PRAIS), EC 6.3.3.1
   atp + fpram -> adp + air + 2 h + pi  (cytoplasm)
   Genes: Cbei_1057

14. GAR transformylase-T (GART), EC 2.1.2, 2.1.2.-
   atp + for + gar -> adp + fgam + h + pi  (cytoplasm)
   Genes: Cbei_1058

15. IMP dehydrogenase (IMPD), EC 1.1.1.205
   h2o + imp + nad -> h + nadh + xmp  (cytoplasm)
   Genes: Cbei_0480 or Cbei_2114 or Cbei_0331

16. GMP synthase (GMPS), EC 6.3.5.2
   atp + nh4 + xmp -> amp + gmp + 2 h + ppi  (cytoplasm)
   Genes: Cbei_0332

17. GMP synthase (GMPS2), EC 6.3.5.2
   atp + gln-L + h2o + xmp -> amp + glu-L + gmp + 2 h + ppi  (cytoplasm)
   Genes: Cbei_0332

18. Orotidine-5'-phosphate decarboxylase (OMPDC), EC 4.1.1.23
   h + orot5p -> co2 + ump  (cytoplasm)
   Genes: Cbei_1003 or Cbei_4647